Ortholog: Cytomegalovirus DNA replication helicase
KEGG ortholog K25241
Symbol: UL105, HELI
EC: 5.6.2.-

[Pathways]
Viral replication (map03240)

[Functional classification]
KEGG Orthology (KO) > Brite Hierarchies > Viral protein families > Viral proteins
Viral proteins > dsDNA viruses > Human cytomegalovirus (Human herpesvirus 5)

[References]
McMahon TP and Anders DG. Interactions between human cytomegalovirus helicase-primase proteins. Virus Res 86:39-52 (2002) doi:10.1016/s0168-1702(02)00054-0
